Pathway figure: Applications of Molecular Engineering in T-cell-based Immunotherapies
Paper: Applications of Molecular Engineering in T-cell-based Immunotherapies. David A. McBride, et al. Wiley Interdiscip Rev Nanomed Nanobiotechnol. ;11(5):e1557-e1557. PMC7869905, F2
Possible Homo sapiens genes, matched automatically to the figure's text: NFATC1, NFATC2, NFATC3, NFATC4, NFAT5

Caption: T cells can be redirected to have specificity for tumors by the introduction of chimeric antigen receptors (CAR) proteins. CARs targeting is controlled via an extracellular ectodomain that is comprised of light and heavy variable regions (VL and VH) from an antibody bound together with a peptide linker and attached to the transmembrane region with a hinge peptide. The endodomain controls intracellular signaling and activation and is comprised of conserved modules. First-generation CAR endodomains use the CD3-ζ ITAM, whereas second generation CARs include one costimulatory domain and third generation CARs contain multiple costimulatory domains. Fourth generation CARs termed “TRUCKs” that include an inducible pathway for the expression of a transgenic product.
